Renal cell carcinoma
Organism: Homo sapiens
Source: CPAD, cancer

Members (25):
- CD74, CSNK1A1, F2RL1, FERMT2, HAVCR1, HSPA5, IFNB1, IL22, IMP3, NASP, NOTCH1, PBXIP1, PLCE1, POSTN, PTEN, PTPN12, RAP2B, SOX9, TGFA, TP53I3, TPD52, TREM2, UBE2C, UBE3C, WNT10A